TSC1 (Homo sapiens): relations recorded in PathBank
Pathway Commons derived these pairs by rule from the database's reactions. Any PMIDs belong to those reactions, and may not test the pair.

TSC1 is in a complex with TSC2 [PMID 14651849, 14681455, 15780592, 15972957, 22795129, 24529379 and 2 more].